7-methoxyresorufin
Homo sapiens, Comparative Toxicogenomics Database, MeSH C076580

Interactions in context:
- CYB5A protein inhibits the reaction [CYP1A2 protein results in decreased methylation of 7-methoxyresorufin] (PMID 15728263)
- CYP1A2 protein binds to and affects the metabolism of 7-methoxyresorufin (PMID 15659567)
- CYP1A2 protein results in decreased methylation of 7-methoxyresorufin (PMID 15728263)
